Operon: dxs->recN operon
Species: Bacillus subtilis 168
Database: SubtiWiki

Genes in order:
1. dxs (BSU_24270): 1-deoxyxylulose-5-phosphate synthase
2. yqxC (BSU_24260)
3. ahrC (BSU_24250): transcriptional regulator (ArgR family)
4. recN (BSU_24240): DNA integrity scanning protein

Negative regulation: stringent response
